Talniflumate (USAN/INN)
KEGG drug D02701
Also called: Somalgen (TN)

Properties
* Formula: C21H13F3N2O4
* Exact mass: 414.0827
* Mol weight: 414.33

Efficacy
* Analgesic, Anti-inflammatory

Comment
* Anilinonicotinic acid derivative

Cross-references
* CAS: 66898-62-2
* PubChem: 17396868
* LigandBox: D02701
* NIKKAJI: J19.136A
